RHEA:40563: dTDP-N-hydroxy-beta-L-evernosamine + NADPH + O2 + H(+) = dTDP-2,3,6-trideoxy-3-C-methyl-4-O-methyl-3-nitroso-beta-L-arabino-hexopyranose + NADP(+) + 2 H2O

Participants:
- dTDP-N-hydroxy-beta-L-evernosamine [dTDP-N-hydroxy-β-L-evernosamine(2−)]: CHEBI:77143; formula C18H29N3O14P2, charge -2; SMILES CO[C@H]1[C@H](C)O[C@H](OP(=O)([O-])OP(=O)([O-])OC[C@H]2O[C@@H](n3cc(C)c(=O)[nH]c3=O)C[C@@H]2O)C[C@]1(C)NO
- NADPH [NADPH(4−)]: CHEBI:57783; formula C21H26N7O17P3, charge -4; SMILES NC(=O)C1=CN([C@@H]2O[C@H](COP(=O)([O-])OP(=O)([O-])OC[C@H]3O[C@@H](n4cnc5c(N)ncnc54)[C@H](OP(=O)([O-])[O-])[C@@H]3O)[C@@H](O)[C@H]2O)C=CC1
- O2 [dioxygen]: CHEBI:15379; formula O2, charge 0; SMILES O=O
- H(+) [hydron]: CHEBI:15378; formula H, charge 1; SMILES [H+]
- dTDP-2,3,6-trideoxy-3-C-methyl-4-O-methyl-3-nitroso-beta-L-arabino-hexopyranose [dTDP-2,3,6-trideoxy-3-C-methyl-4-O-methyl-3-nitroso-β-L-arabino-hexopyranose(2−)]: CHEBI:77142; formula C18H27N3O14P2, charge -2; SMILES CO[C@H]1[C@H](C)O[C@H](OP(=O)([O-])OP(=O)([O-])OC[C@H]2O[C@@H](n3cc(C)c(=O)[nH]c3=O)C[C@@H]2O)C[C@]1(C)N=O
- NADP(+) [NADP(3−)]: CHEBI:58349; formula C21H25N7O17P3, charge -3; SMILES NC(=O)c1ccc[n+]([C@@H]2O[C@H](COP(=O)([O-])OP(=O)([O-])OC[C@H]3O[C@@H](n4cnc5c(N)ncnc54)[C@H](OP(=O)([O-])[O-])[C@@H]3O)[C@@H](O)[C@H]2O)c1
- 2 x H2O [water]: CHEBI:15377; formula H2O, charge 0; SMILES O
Reaction SMILES (left to right): CO[C@H]1[C@H](C)O[C@H](OP(=O)([O-])OP(=O)([O-])OC[C@H]2O[C@@H](N3C=C(C)C(=O)NC3=O)C[C@@H]2O)C[C@]1(C)NO.NC(=O)C1=CN([C@@H]2O[C@H](COP(=O)([O-])OP(=O)([O-])OC[C@H]3O[C@@H](N4C=NC5=C4N=CN=C5N)[C@H](OP(=O)([O-])[O-])[C@@H]3O)[C@@H](O)[C@H]2O)C=CC1.O=O.[H+]>>CO[C@H]1[C@H](C)O[C@H](OP(=O)([O-])OP(=O)([O-])OC[C@H]2O[C@@H](N3C=C(C)C(=O)NC3=O)C[C@@H]2O)C[C@]1(C)N=O.NC(=O)C1=CC=C[N+]([C@@H]2O[C@H](COP(=O)([O-])OP(=O)([O-])OC[C@H]3O[C@@H](N4C=NC5=C4N=CN=C5N)[C@H](OP(=O)([O-])[O-])[C@@H]3O)[C@@H](O)[C@H]2O)=C1.[H]O[H].[H]O[H]
Status: approved, chemically balanced.
Cross-references: MetaCyc RXN-15229; KEGG R10663
Comment: RHEA:40563 part of RHEA:40555

Enzymes curated in Swiss-Prot (1 proteins, 1 organisms):
- Micromonospora sp. (strain ATCC 39149 / NRRL 15099 / SCC 1413): evdC, L-evernosamine nitrososynthase (C4RPA1; physiological direction left-to-right; experimental; PMID:18983146, PMID:20866105, PMID:23885759)

Literature: PMID:18983146, PMID:20866105
